RbsR regulon
Actinobacillus succinogenes 130Z, RegPrecise 3

Biological process: Ribose utilization
Effector: Ribose
Regulator family: LacI
Regulator locus tag: Asuc_0199
Regulog: RbsR - Pasteurellales
Regulator type: Transcription factor
Regulation mode: repressor
Size: 6 genes in 1 operons
Method: comparative genomics reconstruction; positions are relative to the first gene's start codon

Regulated operons:
Operon rbsD-rbsA-rbsC-rbsB-rbsK-rbsR
  Site: TCATCGAAACGTTTCGATAA at -51 (score 6.1)
  rbsD (Asuc_0194): D-ribose pyranase (D-ribose mutarotase) (EC 5.5.1.n1)
  rbsA (Asuc_0195): Ribose ABC transport system, ATP-binding protein RbsA (TC 3.A.1.2.1)
  rbsC (Asuc_0196): Ribose ABC transport system, permease protein RbsC (TC 3.A.1.2.1)
  rbsB (Asuc_0197): Ribose ABC transport system, periplasmic ribose-binding protein RbsB (TC 3.A.1.2.1)
  rbsK (Asuc_0198): Ribokinase (EC 2.7.1.15)
  rbsR (Asuc_0199): Transcriptional repressor of ribose utilization, LacI family
